STAT2 (signal transducer and activator of transcription 2)
Homo sapiens, PhosphoSitePlus regulatory sites

Protein type: DNA-binding; Transcription factor
UniProt: P52630

Modified sites with a known effect (9):
- S287 phosphorylation: KGLSCLVsYQDDPLT | domain STAT_alpha | function: molecular association, regulation; intracellular localization | process: cell growth, inhibited; transcription, inhibited | other binding: DNA (disrupted) | note: phosphorylation limits nuclear translocalization | PMID 23139419
- S381 phosphorylation: RKFNILTsNQKTLTP | domain STAT_bind | function: protein degradation; molecular association, regulation; ubiquitination | process: carcinogenesis, inhibited; cell growth, inhibited; signaling pathway regulation | protein binding: FBXW7 (induced) | note: by FBXW7 interaction; FBXW7-STAT2 interaction regulate melanoma cell and colony growth | PMID 31843895
- T385 phosphorylation: ILTSNQKtLTPEKGQ | domain STAT_bind | function: protein degradation; molecular association, regulation; ubiquitination | process: carcinogenesis, inhibited; cell growth, inhibited; signaling pathway regulation | protein binding: FBXW7 (induced) | note: by FBXW7 interaction; FBXW7-STAT2 interaction regulate melanoma cell and colony growth | PMID 31843895
- T387 phosphorylation: TSNQKTLtPEKGQSQ | domain STAT_bind | function: activity, inhibited | process: cell growth, induced; transcription, inhibited | PMID 27852626
- S393 phosphorylation: LTPEKGQsQGLIWDF | domain STAT_bind | function: protein degradation; molecular association, regulation; ubiquitination | process: carcinogenesis, inhibited; cell growth, inhibited; signaling pathway regulation | protein binding: FBXW7 (induced) | note: by FBXW7 interaction; FBXW7-STAT2 interaction regulate melanoma cell and colony growth | PMID 31843895
- T404 phosphorylation: IWDFGYLtLVEQRSG | domain STAT_bind | function: protein stabilization; molecular association, regulation; intracellular localization; protein conformation; phosphorylation | process: carcinogenesis, induced; transcription, induced; transcription, inhibited; signaling pathway regulation | protein binding: IRF9 (induced); STAT1 (disrupted); STING (induced) | note: inhibits phosphorylation of STING and IRF3, inhibits nuclear translocation of IRF3, thus inhibiting the STING?IRF3 pathway; regulation of antiviral defense mechanism;  IFN-1 signaling | PMID 32759968; 37036972
- Y631 phosphorylation: LIYSVQPyTKEVLQS | domain SH2 | process: apoptosis, inhibited | note: STAT2 Y631F mutant promotes IFN-alpha-induced apoptosis | PMID 17442890
- Y690 phosphorylation: NLQERRKyLKHRLIV | function: molecular association, regulation; intracellular localization; protein conformation | process: transcription, induced | PMID 15767445; 32581091; 36148221
- S734 phosphorylation: LVPEPELsLDLEPLL | process: transcription, induced | note: subset of IFN-stimulated antiviral genes | PMID 27802159
